C8G: pathway-derived functional interactions
Reactome functional interaction network. Organism: Homo sapiens.

C8G is functionally linked, without direction, to [same complex, same reaction, shared input] C5, C6, C7, C9, CLU.
C8G is functionally linked, without direction, to [same complex, shared input] C8A, C8B, CD59, VTN.